DEGs and DEPs involved in Alpha-linolenic acid metabolism, terpenoid biosynthesis and phenylalanine metabolism pathway
Effect of Mechanical Damage in Green-Making Process on Aroma of Rougui Tea. Fuming Lin, et al. Foods. 2024 May;13(9). PMC11083345, F5

DEGs and DEPs involved in α-linolenic acid metabolism, terpenoid biosynthesis and phenylalanine metabolism pathway. (A) α-linolenic acid metabolism pathway; (B) terpenoid biosynthesis pathway; (C) phenylalanine metabolism pathway.Dashed boxes represent downstream metabolites and dashed circle represents upstream metabolic pathway

Possible Homo sapiens genes, matched automatically to the figure's text: LOX, MAX, PMVK, MVD
